Relations of Homo sapiens IARS1 in KEGG, through Pathway Commons
These relations were computed from reaction records, so a cited paper may support only one of the underlying steps.

IARS1 catalyses a step that follows the step catalysed by IL4I1.
IARS1 catalyses a step that precedes the step catalysed by ACSL4; ACSM5; ACSS2; ADK; ADPGK; ASNS; ASS1; CARNS1; DCK; FBP1; GMPS; HLCS; LIPT1; NADSYN1; NME1; NME1-NME2; NME2; NME3; NME4; NME5; NME6; NME7; NT5C; PAPSS2; PKLR.
IARS1 catalyses a step that precedes the step catalysed by PKM; PPCS; SEPHS1; SLC27A5.